Pathway figure: ACE2 network
Paper: SARS-CoV-2/human interactome reveals ACE2 locus crosstalk with the immune regulatory network in the host. Christy Lite, et al. Pathog Dis. 2021 Mar;79(2):ftab005. PMC7928900, F3

Caption: Pathway analysis of ACE2 network. The pathway analysis based on Reactom database suggests most of the proteins in the ACE2 network were found to be associated with functions such as the disease, immune system, autophagy, cell cycle, programmed cell death, transcription, DNA repair and signal transduction.
